Reaction: Thiocholine + H(+) + acetate = Acetylthiocholine + H2O
Mass and charge balanced.

The same reaction in each source database:
- SABIO-RK: H2O + Acetylthiocholine = Acetate + Thiocholine

Names: acetylcholinesterase; cholinesterase
EC numbers: 3.1.1.7 (acetylcholinesterase); 3.1.1.8 (cholinesterase)
Source identifiers: SABIO-RK 7923
MetaNetX MNXR133549
